Reaction: dTDP + H(+) + Novclobiocin 105 = Chlorobiocic acid + dTDP-4-O-demethyl-beta-L-noviose
Mass and charge balanced.
Compounds:
- dTDP (MNXM152; chebi:58369), C10H13N2O11P2, charge -3, SMILES CC1=CN([C@H]2C[C@H](O)[C@@H](COP(=O)([O-])OP(=O)([O-])[O-])O2)C(=O)NC1=O
- H(+) (MNXM1; mnx:PROTON), H, charge 1, SMILES [H+]
- Novclobiocin 105 (MNXM7598; chebi:31922), C28H30ClNO10, charge 0, SMILES CC(C)=CCC1=C(O)C=CC(C(=O)NC2=C(O)C3=CC=C(O[C@@H]4OC(C)(C)[C@H](O)[C@@H](O)[C@H]4O)C(Cl)=C3OC2=O)=C1
- Chlorobiocic acid (MNXM6208; chebi:31395), C21H18ClNO6, charge 0, SMILES CC(C)=CCC1=C(O)C=CC(C(=O)NC2=C(O)C3=CC=C(O)C(Cl)=C3OC2=O)=C1
- dTDP-4-O-demethyl-beta-L-noviose (MNXM731058; chebi:74153), C17H26N2O15P2, charge -2, SMILES CC1=CN([C@H]2C[C@H](O)[C@@H](COP(=O)([O-])OP(=O)([O-])O[C@H]3OC(C)(C)[C@H](O)[C@@H](O)[C@H]3O)O2)C(=O)NC1=O

The same reaction in each source database:
- KEGG: Chlorobiocic acid + dTDP-5-dimethyl-L-lyxose <=> Novclobiocin 105 + dTDP
- MetaCyc: clorobiocic acid + dTDP-4-O-demethyl-beta-L-noviose => 4''-O-demethylclorobiocin + dTDP + H+
- ModelSEED: H+ + Chlorobiocic acid + dTDP-5-dimethyl-L-lyxose = dTDP + Novclobiocin 105

Names: R06773; L-demethylnoviosyl transferase
EC numbers: 2.4.1.302 (L-demethylnoviosyl transferase)
Source identifiers: KEGG R06773, MetaCyc RXN-23164, ModelSEED rxn04589
MetaNetX MNXR149680
